Organism: Mus musculus
Source: CORUM 5.0

Subunits:
1. Dmd
2. Nos1

Complex: Nitric oxide synthase-dystrophin complex, skeletal muscle